Relations of Homo sapiens LINC02006 in Comparative Toxicogenomics Database, through Pathway Commons

LINC02006 is affected by benzo[a]pyrene [PMID 30157460].